A drug group

## Class
* Neuropsychiatric agent

This drug group is NMDA receptor antagonist.
KEGG drug group DG01498

## Members
* Ifenprodil
* D08064  Ifenprodil (INN)
* D01445  Ifenprodil tartrate (JP19)  <JP>
* Ketamine
* D08098  Ketamine (INN)
* D00711  Ketamine hydrochloride (JP19/USP)  <JP/US>
* Esketamine
* D07283  Esketamine (USAN/INN)
* D10627  Esketamine hydrochloride (JAN/USAN)  <US>
* Amantadine
* D07441  Amantadine (INN)
* D00777  Amantadine hydrochloride (JP19/USP)  <JP/US>
* Memantine
* D08174  Memantine (INN)
* D04905  Memantine hydrochloride (JAN/USP)  <JP/US>
* Acamprosate
* D07058  Acamprosate (INN)
* D02780  Acamprosate calcium (JAN/USAN)  <JP/US>
* Methadone
* D08195  Methadone (BAN)
* D02102  Methadone hydrochloride (JAN/USP)  <JP/US>
* Levomethadone
* D08121  Levomethadone (INN)
* D08122  Levomethadone hydrochloride
* Dextromethorphan
* D03742  Dextromethorphan (USP)
* D00848  Dextromethorphan hydrobromide (USP); Dextromethorphan hydrobromide hydrate (JP19)  <JP>
* D03744  Dextromethorphan polistirex (USAN)
* Latrepirdine
* D09917  Latrepirdine (USAN/INN)
* D09918  Latrepirdine dihydrochloride (USAN)
* Tiletamine
* D08596  Tiletamine (INN)
* D06146  Tiletamine hydrochloride (USP)
* Esmethadone
* D12214  Esmethadone (USAN)
* D12215  Esmethadone hydrochloride (USAN)
* D02410  Selfotel (USAN/INN)
* D02973  Aptiganel hydrochloride (USAN)
* D03100  Besonprodil (USAN)
* D03679  Delucemine hydrochloride (USAN)
* D03746  Dextrorphan hydrochloride (USAN)
* D03878  Dizocilpine maleate (USAN)
* D04308  Gavestinel (USAN/INN)
* D04728  Licostinel (USAN/INN)
* D05145  Neramexane mesylate (USAN)
* D05447  Perzinfotel (USAN/INN)
* D05453  Phencyclidine hydrochloride (USAN)
* D05714  Remacemide hydrochloride (USAN)
* D06204  Traxoprodil mesylate (USAN)
* D11340  Rislenemdaz (USAN)
* D12787  Onfasprodil (USAN/INN)
* D13319  Radiprodil (USAN/INN)
